Caption: Model diagram of potential mechanisms of neuroprotective and anti-inflammatory effects of GLP-1. GLP-1 analogues like native GLP-1 have a longer half-life. Their effects are mediated through binding to GLP-1R, which could inhibit pathways such as the NF-κB pathway and MAPKs pathway. LPS, combined with TLR-4, activates the NF-κB pathway and triggers an inflammatory response while GLP-1 could inhibit the response to protect the synaptic plasticity. Besides, GLP-1 binds to GLP-1R to the active AMPK pathway involved in neuroprotection.
Paper: GLP-1 and Underlying Beneficial Actions in Alzheimer’s Disease, Hypertension, and NASH. Qiu-Xuan Li, et al. Front Endocrinol (Lausanne). 2021;12:721198. PMC8450670, F2
Pathway figure: GLP-1 and Underlying Beneficial Actions in Alzheimer’s Disease, Hypertension, and NASH
